EC 1.14.99.34: monoprenyl isoflavone epoxidase (BRENDA)
Synonyms: epoxidase, monoprenyl isoflavone, monoprenyl isoflavone monooxygenase

Protein:
- Botrytis cinerea [Tanaka 1997]

Natural substrates and products:
- 7-O-methylluteone + NADPH + O2 -> dihydrofurano derivative of 7-O-methylluteone + NADP+ + H2O (key enzyme in metabolism of prenylated flavonoids. Enzyme is induced by the substrate analogue 6-prenylnaringenin); Botrytis cinerea [Tanaka 1997]

Substrates and products:
- 2'-hydroxylupalbigenin + NADPH + O2 -> ?; Botrytis cinerea [Tanaka 1997]
- 2,3-dihydrokievitone + NADPH + O2 -> ?; Botrytis cinerea [Tanaka 1997]
- 7-O-methyl-2,3-dehydrokievitone + NADPH + O2 -> ?; Botrytis cinerea [Tanaka 1997]
- 7-O-methylluteone + NADH + O2 -> dihydrofurano derivative of 7-O-methylluteone + NAD+ + H2O; Botrytis cinerea [Tanaka 1997]
- 7-O-methylluteone + NADPH + O2 -> dihydrofurano derivative of 7-O-methylluteone + NADP+ + H2O; Botrytis cinerea [Tanaka 1997]
- licoisoflavone A + NADPH + O2 -> ?; Botrytis cinerea [Tanaka 1997]
- luteone + NADPH + O2 -> ?; Botrytis cinerea [Tanaka 1997]
- wighteone + NADPH + O2 -> ?; Botrytis cinerea [Tanaka 1997]

Cofactors:
- FAD (required for maximal activity); Botrytis cinerea [Tanaka 1997]

Source tissue:
- mycelium; Botrytis cinerea [Tanaka 1997]

References:
[Tanaka 1997] Tanaka, M.; Tahara, S. FAD-dependent epoxidase as a key enzyme in fungal metabolism of prenylated flavonoids (1997), Phytochemistry, 46, 433-439.